Dag1 (MGI:MGI:101864)
GO-CAM causal activity model. Organism: Mus musculus.

Annotated activities:
- Dag1 acts causally upstream of or within commissural neuron axon guidance (occurs in future spinal cord) [mutant phenotype: PMID 23217742]
- Dag1 acts causally upstream of or within branching involved in salivary gland morphogenesis [mutant phenotype: PMID 11798066]
- Dag1 acts causally upstream of or within basement membrane organization (occurs in future spinal cord) [mutant phenotype: PMID 23217742]
- Dag1 acts causally upstream of or within morphogenesis of an epithelial sheet [mutant phenotype: PMID 11798066]
- Dag1 acts causally upstream of or within epithelial tube branching involved in lung morphogenesis (occurs in lung) [mutant phenotype: PMID 11798066]
- Dag1 has protein binding; input Drp2 [physical interaction: PMID 11430802]
- Dag1 has protein binding; input Slit2 [physical interaction: PMID 23217742]
- Dag1 has protein binding [physical interaction: PMID 10355629]
- Dag1 has protein binding; input Lama1 [physical interaction: PMID 11798066]
- Dag1 has protein binding; input Dag1 [physical interaction: PMID 10988290]
Other statements:
- Dag1 (located in basement membrane (part of epithelial cell; part of left lung lobar bronchus epithelium)) [direct assay: PMID 11798066]
- Dag1 (located in basement membrane (part of epithelial cell; part of submandibular gland epithelium)) [direct assay: PMID 11798066]
- Dag1 (located in basement membrane (part of epithelium)) [direct assay: PMID 9524190]
- Dag1 (located in basement membrane (part of future spinal cord)) [direct assay: PMID 23217742]
- Dag1 (located in basement membrane (part of pancreas)) [direct assay: PMID 9524190]
- Dag1 (located in basement membrane (part of right lung lobar bronchus epithelium; part of epithelial cell)) [direct assay: PMID 11798066]
- Dag1 (located in basement membrane (part of salivary gland)) [direct assay: PMID 9524190]
- Dag1 (located in basement membrane (part of smooth muscle tissue)) [direct assay: PMID 9524190]
- Dag1 (located in cell-cell junction) [direct assay: PMID 23793062]
- Dag1 (located in membrane (part of future spinal cord)) [direct assay: PMID 23217742]
- Dag1 (located in membrane raft (part of skeletal musculature; part of cell of skeletal muscle)) [direct assay: PMID 11259414]
- Dag1 (located in plasma membrane (part of cardiac muscle cell)) [direct assay: PMID 10481911]
- Dag1 (located in plasma membrane (part of cell of skeletal muscle; part of skeletal musculature)) [direct assay: PMID 14627610]
- Dag1 (located in plasma membrane (part of coronary artery; part of smooth muscle cell)) [direct assay: PMID 10481911]
- Dag1 (located in plasma membrane) [direct assay: PMID 11430802]
- Dag1 (located in sarcolemma (part of cell of skeletal muscle; part of quadriceps femoris muscle)) [direct assay: PMID 11115849]
- Dag1 (located in sarcolemma (part of cell of skeletal muscle; part of skeletal musculature)) [direct assay: PMID 11259414]
- Dag1 (located in sarcolemma) [direct assay: PMID 9524190]
- Dag1 (part of dystroglycan complex) [direct assay: PMID 11798066]